A logical model

Compartments: cytosol

Species
- PI3KAkt_H: symbol S_1; initial 0; levels 0-1. Phosphorylation cascade PI3K -> PIP3 -> Akt Name: PI3-kinase subunit beta/Protein kinase B Gene Name: PIK3CB/AKT1 UNIPROT ID: P42338/P31749 Gene ID: 5291/207
- CXCR4_H: symbol S_2; initial 0; levels 0-1. Name: C-X-C chemokine receptor type 4 Gene Name: CXCR4 UNIPROT ID: P61073 Gene ID: 7852
- Bcatenin_H: symbol S_3; initial 0; levels 0-1. Name: B-catenin Gene Name: CTNNB1 UNIPROT ID: P35222 Gene ID: 1499
- NfkB_M: symbol S_4; initial 0; levels 0-1. Name: Necrosis factor-kB Gene Name: NFKB1 UNIPROT ID: P19838 Gene ID: 4790
- NfkB_H: symbol S_5; initial 0; levels 0-1. Name: Necrosis factor-kB Gene Name: NFKB1 UNIPROT ID: P19838 Gene ID: 4790
- ROS_M: symbol S_6; initial 0; levels 0-1. Name: Reactive oxygen species product of cellular metabolism
- Gfi1_H: symbol S_7; initial 0; levels 0-1. Name: Growth factor indeptendent 1 Gene Name: GFI1 UNIPROT ID: Q99684 Gene ID: 2672
- GCSF: symbol S_8; initial 0; levels 0-1. Name: Granulocyte-colony stimulating factor Gene Name: CSF3 UNIPROT ID: P09919 Gene ID: 1440
- PI3KAkt_M: symbol S_9; initial 0; levels 0-1. Phosphorylation cascade PI3K -> PIP3 -> Akt Name: PI3-kinase subunit beta/Protein kinase B Gene Name: PIK3CB/AKT1 UNIPROT ID: P42338/P31749 Gene ID: 5291/207
- VLA4_H: symbol S_10; initial 0; levels 0-1. Very late antigen-4 (VLA-4, an integrin dimer composed of alpha 4 and beta 1 subunits) Name: Integrin alpha-4/Integrin beta-1 Gene Name: ITGA4/ITGB1 UNIPROT ID: P13612/P05556 Gene ID: 3676/3688
- Bcatenin_M: symbol S_11; initial 0; levels 0-1. Name: B-catenin Gene Name: CTNNB1 UNIPROT ID: P35222 Gene ID: 1499
- GSK3B_M: symbol S_12; initial 0; levels 0-1. Name: Glycogen synthase kinase 3B Gene Name: GSK3B UNIPROT ID: P49841 Gene ID: 2932
- FoxO3a_M: symbol S_13; initial 0; levels 0-1. Gene: Forkhead box O3 Gene Name: FOXO3 UNIPROT ID: O43524 Gene ID: 2309
- Cx43_M: symbol S_14; initial 0; levels 0-1. Name: Connexin 43 Gene ID: 2697 Gene Name: GJA1 UNIPROT ID: P17302
- TLR_M: symbol S_15; initial 0; levels 0-1. Name: Toll-like receptor 4 Gene Name: TLR4 UNIPROT ID: O00206 Gene ID: 7099
- IL1: symbol S_16; initial 0; levels 0-1. Name: Interleukin-1 (alpha and beta forms) Gene Name: IL1A/IL1B UniProt ID: P01583/P01584 Gene ID: 3552/3553
- lTLR: symbol S_17; initial 0; levels 0-1. Name: Lipopolysaccharide, O-antigen synthesized by Gram-negative bacteria
- CXCR7_H: symbol S_18; initial 0; levels 0-1. Name: C-X-C chemokine receptor type 7 Gene Name: ACKR3 UNIPROT ID: P25106 Gene ID: 57007
- ERK_M: symbol S_19; initial 0; levels 0-1. Name: Extracellular signal-regulated kinase Gene Name: MAPK1 UNIPROT ID: P28482 Gene ID: 5594
- ERK_H: symbol S_20; initial 0; levels 0-1. Name: Extracellular signal-regulated kinase Gene Name: MAPK1 UNIPROT ID: P28482 Gene ID: 5594
- TLR_H: symbol S_21; initial 0; levels 0-1. Name: Toll-like receptor 4 Gene Name: TLR4 UNIPROT ID: O00206 Gene ID: 7099
- CXCL12_M: symbol S_22; initial 0; levels 0-1. Name: Stromal-cell derived factor 1 Gene Name: CXCL12 UNIPROT ID: P48061 Gene ID: 6387
- FoxO3a_H: symbol S_23; initial 0; levels 0-1. Gene: Forkhead box O3 Gene Name: FOXO3 UNIPROT ID: O43524 Gene ID: 2309
- ROS_H: symbol S_24; initial 0; levels 0-1. Name: Reactive oxygen species product of cellular metabolism
- GSK3B_H: symbol S_25; initial 0; levels 0-1. Name: Glycogen synthase kinase 3B Gene Name: GSK3B UNIPROT ID: P49841 Gene ID: 2932
- VCAM1_M: symbol S_26; initial 0; levels 0-1. Name: Vascular cell adhesion molecule-1 Gene Name: VCAM1 UNIPROT ID: P19320 Gene ID: 7412

Logical rules
- PI3KAkt_H: level 1 if S_8 = 1 and not (S_23 = 1) or S_2 = 1 and S_18 = 1 and not (S_23 = 1) or S_21 = 1 and not (S_23 = 1) or S_24 = 1 and not (S_23 = 1) or S_10 = 1 and not (S_23 = 1); otherwise 0
   inputs: GCSF (activates), CXCR7_H (activates), TLR_H (activates), ROS_H (activates), FoxO3a_H (inhibits), VLA4_H (activates), CXCR4_H (activates)
   VLA4_H, TLR_H, ROS_H and GCSF are positive regulators of PI3KAkt_H. CXCR4_H activates PI3KAkt_H in conjunction with CXCR7_H. FoxO3a_H inhibits PI3KAkt_H and expresses dominance over VLA4_H, TLR_H, ROS_H, GCSF, and CXCR4_H.
- CXCR4_H: level 1 if S_22 = 1 and not (S_18 = 1 or S_7 = 1 or S_8 = 1); otherwise 0
   inputs: Gfi1_H (inhibits), CXCL12_M (activates), GCSF (inhibits), CXCR7_H (inhibits)
   CXCL12_M activates CXCR7_H. Gfi1_H, GCSF, and CXCR7_H all inhibit CXCR4_H and express dominance over CXCL12_M.
- Bcatenin_H: level 1 if not (S_25 = 1); otherwise 0
   inputs: GSK3B_H (inhibits)
   GSK3B_H inhibits Bcatenin_H.
- NfkB_M: level 1 if S_15 = 1 or S_16 = 1 and S_9 = 1 or S_6 = 1 and S_19 = 1; otherwise 0
   inputs: TLR_M (activates), PI3KAkt_M (activates), ERK_M (activates), ROS_M (activates), IL1 (activates)
   TLR_M activates NfkB_M. ROS_M activates NfkB_M in conjunction with ERK_M. IL1 activates NfkB_M in conjunction with PI3KAkt_M.
- NfkB_H: level 1 if S_21 = 1 and not (S_23 = 1) or S_16 = 1 and S_1 = 1 and not (S_23 = 1) or S_24 = 1 and not (S_23 = 1); otherwise 0
   inputs: PI3KAkt_H (activates), TLR_H (activates), ROS_H (activates), FoxO3a_H (inhibits), IL1 (activates)
   ROS_H and TLR_H activate NfkB_H. IL1 activates NfkB_H in conjunction with PI3KAkt_H. FoxO3a_H inhibits NfkB_H and expresses dominance over IL1, ROS_H, and TLR_H.
- ROS_M: level 1 if S_16 = 1 and S_15 = 1 and not (S_13 = 1); otherwise 0
   inputs: FoxO3a_M (inhibits), TLR_M (activates), IL1 (activates)
   TLR_M and IL1 are positive regulators of ROS_M. FoxO3a_M inhibits ROS_M and expresses dominance over IL1 and TLR_M.
- Gfi1_H: level 1 if S_8 = 1 and not (S_7 = 1) or S_21 = 1 and not (S_7 = 1); otherwise 0
   inputs: Gfi1_H (inhibits), GCSF (activates), TLR_H (activates)
   TLR_H and GCSF activate Gfil_H. Gfi1_H inhibits itself and expresses dominance over TLR_H and GCSF.
- GCSF: level 1 if S_16 = 1; otherwise 0
   inputs: IL1 (activates)
   IL1 is a positive regulator for GCSF.
- PI3KAkt_M: level 1 if S_8 = 1 or S_6 = 1 or S_15 = 1; otherwise 0
   inputs: GCSF (activates), TLR_M (activates), ROS_M (activates)
   GCSF, ROS_M, and TLR_M are all positive regulators of PI3KAkt_M.
- VLA4_H: level 1 if S_26 = 1 and S_2 = 1; otherwise 0
   inputs: CXCR4_H (activates), VCAM1_M (activates)
   VCAM1_M activates VLA4_H in conjunction with CXCR4_H.
- Bcatenin_M: level 1 if not (S_13 = 1 or S_4 = 1 or S_12 = 1); otherwise 0
   inputs: FoxO3a_M (inhibits), GSK3B_M (inhibits), NfkB_M (inhibits)
   NfkB_M, GSK3B_M, and FoxO3a_M all inhibit Bcatenin_M.
- GSK3B_M: level 1 if not (S_9 = 1); otherwise 0
   inputs: PI3KAkt_M (inhibits)
   PI3KAkt_M inhibits GSK3B_M.
- FoxO3a_M: level 1 if S_6 = 1 and not (S_9 = 1 or S_19 = 1) or S_11 = 1 and not (S_9 = 1 or S_19 = 1); otherwise 0
   inputs: PI3KAkt_M (inhibits), ERK_M (inhibits), Bcatenin_M (activates), ROS_M (activates)
   Bcatenin_M and ROS_M activate FoxO3a_M. PI3KAkt_M and ERK_M are negative regulators of FoxO3a_M which are dominant over ROS_M and Bcatenin_M.
- Cx43_M: level 1 if S_14 = 1; otherwise 0
   inputs: Cx43_M (activates)
   Cx43_M activates itself.
- TLR_M: level 1 if S_17 = 1; otherwise 0
   inputs: lTLR (activates)
   TLR_M is activated by ITLR.
- IL1: level 1 if S_4 = 1 and not (S_9 = 1) or S_6 = 1 and not (S_9 = 1) or S_24 = 1 and not (S_1 = 1) or S_5 = 1 and not (S_1 = 1); otherwise 0
   inputs: PI3KAkt_H (inhibits), PI3KAkt_M (inhibits), NfkB_M (activates), ROS_H (activates), ROS_M (activates), NfkB_H (activates)
   ROS_M, NfkB_M, ROS_H, and NfkB_H all activate IL1. PI3KAkt_M is a negative regulator of IL1 which expresses dominance over NfkB_M and ROS_M. PI3KAkt_H is a negative regulator of IL1 which expresses dominance over NfkB_H and ROS_H.
- lTLR: level 1 if S_17 = 1; otherwise 0
   inputs: lTLR (activates)
   ITLR activates itself.
- CXCR7_H: level 1 if S_22 = 1 and S_5 = 1; otherwise 0
   inputs: CXCL12_M (activates), NfkB_H (activates)
   CXCL12_M and NfkB_H both activate CXCR7_H.
- ERK_M: level 1 if S_15 = 1 or S_6 = 1 or S_8 = 1; otherwise 0
   inputs: GCSF (activates), TLR_M (activates), ROS_M (activates)
   TLR_M, ROS_M, and GCSF activate ERK_M.
- ERK_H: level 1 if S_10 = 1 and not (S_25 = 1 or S_23 = 1) or S_8 = 1 and not (S_25 = 1 or S_23 = 1) or S_2 = 1 and S_1 = 1 and not (S_25 = 1 or S_23 = 1) or S_18 = 1 and not (S_25 = 1 or S_23 = 1) or S_7 = 1 and not (S_25 = 1 or S_23 = 1) or S_24 = 1 and not (S_25 = 1 or S_23 = 1); otherwise 0
   inputs: PI3KAkt_H (activates), Gfi1_H (activates), GCSF (activates), GSK3B_H (inhibits), CXCR7_H (activates), ROS_H (activates), VLA4_H (activates), CXCR4_H (activates), FoxO3a_H (inhibits)
   VLA4_H, ROS_H, Gfi1_H, GCSF, and CXCR7_H activate ERK_H. CXCR4_H activates ERK_H in conjunction with PI3KAkt_H. GSK3B_H and FoxO3a_H inhibit ERK_H and express dominance over VLA4_H, ROS_H, Gfi1_H, GCSF, CXCR7_H, and CXCR4_H.
- TLR_H: level 1 if S_17 = 1; otherwise 0
   inputs: lTLR (activates)
   TLR_H is activated by ITLR.
- CXCL12_M: level 1 if S_14 = 1 and not (S_8 = 1 or S_11 = 1 or S_4 = 1); otherwise 0
   inputs: Cx43_M (activates), GCSF (inhibits), Bcatenin_M (inhibits), NfkB_M (inhibits)
   Cx43_M activates CXCL12_M. NfkB_M, GCSF, and Bcatenin_M are all negative regulators of CXCL12_M which express dominance over Cx43_M.
- FoxO3a_H: level 1 if S_24 = 1 and not (S_1 = 1 or S_20 = 1) or S_3 = 1 and not (S_1 = 1 or S_20 = 1); otherwise 0
   inputs: PI3KAkt_H (inhibits), Bcatenin_H (activates), ROS_H (activates), ERK_H (inhibits)
   FoxO3a_H is activated by ROS_H and Bcatenin_H. ERK_H and PI3KAkt_H inhibit FoxO3a_H and express dominance over ROS_H and Bcatenin_H.
- ROS_H: level 1 if S_16 = 1 and S_21 = 1 and not (S_23 = 1); otherwise 0
   inputs: TLR_H (activates), FoxO3a_H (inhibits), IL1 (activates)
   IL1 activates ROS_H in conjunction with TLR_H. FoxO3a_H is a negative regulator of ROS_H which expresses dominance over IL1.
- GSK3B_H: level 1 if not (S_1 = 1); otherwise 0
   inputs: PI3KAkt_H (inhibits)
   PI3KAkt_H inhibits GSK3B_H.
- VCAM1_M: level 1 if S_4 = 1 or S_9 = 1 or not (S_9 = 1 or S_4 = 1 or S_11 = 1); otherwise 0
   inputs: PI3KAkt_M (activates), NfkB_M (activates), Bcatenin_M (inhibits)
   NfkB_M and PI3KAkt_M activate VCAM1_M. Bcatenin_M inhibits VCAM1_M.

This is Pro-inflammatory Tumor Microenvironment in Acute Lymphoblastic Leukemia (SBML model, repository sybila/biodivine-boolean-models).

Publication: PMID 27594840

Lineage fate decisions of hematopoietic cells depend on intrinsic factors and extrinsic signals provided by the bone marrow microenvironment, where they reside. Abnormalities in composition and function of hematopoietic niches have been proposed as key contributors of acute lymphoblastic leukemia (ALL) progression. Our previous experimental findings strongly suggest that pro-inflammatory cues contribute to mesenchymal niche abnormalities that result in maintenance of ALL precursor cells at the expense of normal hematopoiesis. Here, we propose a molecular regulatory network interconnecting the major communication pathways between hematopoietic stem and progenitor cells (HSPCs) and mesenchymal stromal cells (MSCs) within the BM. Dynamical analysis of the network as a Boolean model reveals two stationary states that can be interpreted as the intercellular contact status. Furthermore, simulations describe the molecular patterns observed during experimental proliferation and activation. Importantly, our model predicts instability in the CXCR4/CXCL12 and VLA4/VCAM1 interactions following microenvironmental perturbation due by temporal signaling from Toll like receptors (TLRs) ligation. Therefore, aberrant expression of NF-κB induced by intrinsic or extrinsic factors may contribute to create a tumor microenvironment where a negative feedback loop inhibiting CXCR4/CXCL12 and VLA4/VCAM1 cellular communication axes allows for the maintenance of malignant cells.